oxytocin, Pen(1)-(4-MePhe)(2)-Thr(4)-Orn(8)-
organism not stated, Comparative Toxicogenomics Database, MeSH C064578

Oxytocin, Pen(1)-(4-MePhe)(2)-Thr(4)-Orn(8)- analog results in decreased activity of protein:
- OXT (PMID 2780415)

Oxytocin, Pen(1)-(4-MePhe)(2)-Thr(4)-Orn(8)- results in decreased activity of protein:
- OXT (PMID 2767126)

Oxytocin, Pen(1)-(4-MePhe)(2)-Thr(4)-Orn(8)- results in decreased susceptibility to protein:
- OXT (PMID 2767126)
